Receptor: IGF1R+GPC3
Organism: Homo sapiens

Ligands in cell-cell communication lists:
IGF1 (Insulin-like growth factor 1): listed by CellPhoneDB v5; Signaling by Insulin-like growth factor; ligand-receptor; PMID 18413366